MNXR145844: RXN-11481.c

Reaction: a (3R)-3-hydroxypimeloyl-[acp] methyl ester = a (2E)-enoylpimeloyl-[acp] methyl ester + H2O
Mass and charge balanced.
Compounds:
- a (3R)-3-hydroxypimeloyl-[acp] methyl ester (MNXM725916; metacycM:3-hydroxypimeloyl-ACP-methyl-esters), C22H37N3O12PS*2, charge -1, SMILES [*]N[C@@H](COP(=O)([O-])OCC(C)(C)[C@@H](O)C(=O)NCCC(=O)NCCSC(=O)C[C@H](O)CCCC(=O)OC)C([*])=O
- a (2E)-enoylpimeloyl-[acp] methyl ester (MNXM727024; metacycM:Enoylpimeloyl-ACP-methyl-esters), C22H35N3O11PS*2, charge -1, SMILES [*]N[C@@H](COP(=O)([O-])OCC(C)(C)[C@@H](O)C(=O)NCCC(=O)NCCSC(=O)/C=C/CCCC(=O)OC)C([*])=O
- H2O (WATER; mnx:WATER), H2O, charge 0, SMILES [H]O[H]
EC numbers: 4.2.1.59 (3-hydroxyacyl-[acyl-carrier-protein] dehydratase)

The same reaction in each source database:
- MetaCyc RXN-11481: a (3R)-3-hydroxypimeloyl-[acp] methyl ester => a (2E)-enoylpimeloyl-[acp] methyl ester + H2O
- ModelSEED rxn21862 (RXN-11481.c): 3-hydroxypimeloyl-ACP-methyl-esters = H2O + Enoylpimeloyl-ACP-methyl-esters
